MNXR190297: thyroxine 5-deiodinase

Reaction: 3,3',5'-triiodo-L-thyronine + iodide + A = AH2 + L-thyroxine
Not balanced or not checked.
EC numbers: 1.21.99.3 (thyroxine 5-deiodinase)

The same reaction in each source database:
- Rhea 18897: 3,3',5'-triiodo-L-thyronine + iodide + A + H(+) = L-thyroxine + AH2
